MIR4740 (Homo sapiens): relations recorded in Comparative Toxicogenomics Database

MIR4740 is affected by chromium(6+) [PMID 35101437].